MNXR160927: Phospholipase A2 (16:0/14:0) (phosphatidylcholine)

Reaction: 1-16:0-2-lysophosphatidylcholine (MNXM1091649) + tetradecanoate (MNXM314) = Phosphatidylcholine(16:0/14:0) (MNXM1093718) + H2O (WATER)
Not balanced or not checked.
Compounds:
- 1-16:0-2-lysophosphatidylcholine (MNXM1091649; biggM:1agpc160)
- tetradecanoate (MNXM314; chebi:30807), C14H27O2, charge -1, SMILES CCCCCCCCCCCCCC(=O)[O-]
- Phosphatidylcholine(16:0/14:0) (MNXM1093718; biggM:pc160140)
- H2O (WATER; mnx:WATER), H2O, charge 0, SMILES [H]O[H]

The same reaction in each source database:
- BiGG PLA2PC_PALM_MYRS_c (Phospholipase A2 (16:0/14:0) (phosphatidylcholine)): H+ + Tetradecanoate (n-C14:0) + 1-16:0-2-lysophosphatidylcholine = H2O H2O + Phosphatidylcholine(16:0/14:0)
